Curated chemical-gene interactions, Comparative Toxicogenomics Database
Organism: Homo sapiens

The compound results in decreased expression of protein:
- HUWE1, INPPL1, PMAIP1 (PMID 36346691)

The compound results in increased phosphorylation of protein:
- MAPK1, MAPK3, MCL1 (PMID 36346691)

The compound results in increased cleavage of protein:
- PARP1 (PMID 36346691)

Interactions in context:
- the compound inhibits the reaction [HUWE1 protein binds to USP9X protein] (PMID 36346691)
- trametinib inhibits the reaction [the compound results in increased phosphorylation of MAPK1 protein] (PMID 36346691)
- trametinib inhibits the reaction [the compound results in increased phosphorylation of MAPK3 protein] (PMID 36346691)
- the compound results in increased expression of and results in increased stability of MCL1 protein (PMID 36346691)
- degrasyn inhibits the reaction [the compound results in increased expression of MCL1 protein] (PMID 36346691)
- trametinib inhibits the reaction [the compound results in increased phosphorylation of MCL1 protein] (PMID 36346691)
- [USP9X protein co-treated with the compound] results in decreased ubiquitination of MCL1 protein (PMID 36346691)
- degrasyn inhibits the reaction [the compound results in decreased expression of PMAIP1 protein] (PMID 36346691)

Effects on cell and tissue processes:
- the compound results in increased apoptotic process, in Lymphocytes, Cell Line, Tumor (PMID 36346691)
- the compound results in increased apoptotic process, in Lymphocytes, Tumor Cells, Cultured (PMID 36346691)

Compound: AZD5991 (MeSH C000629704)
